Isopentenyl diphosphate biosynthesis via DXP pathway in Dehalococcoides mccartyi (strain ATCC BAA-2100 / JCM 16839 / KCTC 5957 / BAV1)

Class: Isoprenoid biosynthesis

Sub-pathway: isopentenyl diphosphate from 1-deoxy-D-xylulose 5-phosphate
Step 2 of 6: 2-C-methyl-D-erythritol 4-phosphate cytidylyltransferase, gene ispD (DehaBAV1_0053), UniProt A5FP88, EC 2.7.7.60
  2-C-methyl-D-erythritol 4-phosphate + CTP + H(+) = 4-CDP-2-C-methyl-D-erythritol + diphosphate [RHEA:13429]
  Function: Catalyzes the formation of 4-diphosphocytidyl-2-C-methyl-D-erythritol from CTP and 2-C-methyl-D-erythritol 4-phosphate (MEP).
  Evidence for the pathway: by sequence model
Step 3 of 6: 4-diphosphocytidyl-2-C-methyl-D-erythritol kinase, gene ispE (DehaBAV1_0384), UniProt A5FS53, EC 2.7.1.148
  4-CDP-2-C-methyl-D-erythritol + ATP = 4-CDP-2-C-methyl-D-erythritol 2-phosphate + ADP + H(+) [RHEA:18437]
  Evidence for the pathway: by sequence model
Step 5 of 6: 4-hydroxy-3-methylbut-2-en-1-yl diphosphate synthase (flavodoxin), gene ispG (DehaBAV1_0351), UniProt A5FS85, EC 1.17.7.3
  (2E)-4-hydroxy-3-methylbut-2-enyl diphosphate + oxidized [flavodoxin] + H2O + 2 H(+) = 2-C-methyl-D-erythritol 2,4-cyclic diphosphate + reduced [flavodoxin] [RHEA:43604]
  Cofactors: [4Fe-4S] cluster
  Evidence for the pathway: by sequence model
Step 6 of 6: 4-hydroxy-3-methylbut-2-enyl diphosphate reductase, gene ispH (DehaBAV1_1155), UniProt A5FPY7, EC 1.17.7.4
  isopentenyl diphosphate + 2 oxidized [2Fe-2S]-[ferredoxin] + H2O = (2E)-4-hydroxy-3-methylbut-2-enyl diphosphate + 2 reduced [2Fe-2S]-[ferredoxin] + 2 H(+) [RHEA:24488]
  dimethylallyl diphosphate + 2 oxidized [2Fe-2S]-[ferredoxin] + H2O = (2E)-4-hydroxy-3-methylbut-2-enyl diphosphate + 2 reduced [2Fe-2S]-[ferredoxin] + 2 H(+) [RHEA:24825]
  Cofactors: [4Fe-4S] cluster
  Function: Catalyzes the conversion of 1-hydroxy-2-methyl-2-(E)-butenyl 4-diphosphate (HMBPP) into a mixture of isopentenyl diphosphate (IPP) and dimethylallyl diphosphate (DMAPP). Acts in the terminal step of the DOXP/MEP pathway for isoprenoid precursor biosynthesis.
  Evidence for the pathway: by sequence model
